The Major Facilitator Superfamily (MFS) (TC 2.A.1) (part 13 of 15)

Transporter Classification Database family. Class 2: Electrochemical Potential-driven Transporters; subclass 2.A: Porters (uniporters, symporters, antiporters). Superfamily: Major Facilitator (MFS) Superfamily. 1028 transport systems.

2.A.1.49.2  The spinster homologue, Spin1 or Spns1 (SLC63A1) of 528 aas and 12 TMSs. It interacts with Bc1-2/Bc1-XL to induce a caspase-independent autophagic cell death (Yanagisawa et al., 2003). It is a spingosine-1-phosphate (S1P) (or sphingolipid) exporter (Nijnik et al. 2012). S1P is important for lymphocyte trafficking, immune responses, vascular and embryonic development, cancer, and bone homeostasis (Zhu et al. 2018). S1P is produced intracellularly and then secreted into the circulation to engage in the above physiological or pathological processes by regulating the proliferation, differentiation and survival of target cells. SPNS2 acts as a mediator of intracellular S1P release. The SPNS1-dependent lysosomal lipid transport pathway enables cell survival under choline limitation (Scharenberg et al. 2023). The orphan lysosomal transmembrane protein SPNS1 is critical for cell survival under choline limitation. SPNS1 loss leads to intralysosomal accumulation of lysophosphatidylcholine (LPC) and lysophosphatidylethanolamine (LPE). SPNS1 is a proton gradient-dependent transporter of LPC species from the lysosome for their re-esterification into phosphatidylcholine in the cytosol (Scharenberg et al. 2023). Beenken et al. 2024 have reported that Spns1 is an iron transporter essential for megalin-dependent endocytosis. Proximal tubule endocytosis is essential to produce protein free urine as well as to regulate system-wide metabolic pathways, such as the activation of Vitamin D. Beenken et al. 2024 have shown that the proximal tubule expresses an endolysosomal membrane protein, protein spinster homolog1 (Spns1), which engenders a novel iron conductance that is indispensable during embryonic development. Conditional knockout of Spns1 with a novel Cre-LoxP construct specific to megalin-expressing cells led to the arrest of megalin receptor-mediated endocytosis as well as dextran pinocytosis in proximal tubules. The endocytic defect was accompanied by changes in megalin phosphorylation as well as enlargement of lysosomes confirming previous findings in Drosophila and Zebrafish. The endocytic defect was also accompanied by iron overload in proximal tubules. Iron levels regulated the Spns1 phenotypes, because feeding an iron deficient diet or mating Spns1 knockout with divalent metal transporter1 (DMT1) knockout rescued the phenotypes. Conversely, iron loading wild type mice reproduced the endocytic defect, These data demonstrate a reversible, negative feedback for apical endocytosis, and raise the possibility that regulation of endocytosis, pinocytosis, megalin activation, and organellar size and function is nutrient-responsive (Beenken et al. 2024).
Example: Spin1 of Homo sapiens (Q9H2V7) [Animals]
Substrates: sphingosine 1-phosphate
Protein: SPNS1 (Q9H2V7) - Protein spinster homolog 1 - Homo sapiens (Human) - 12 TMS - Mitochondrion inner membrane / Multi-pass membrane protein
OMIM: 612583
PMIDs: 11340170, 14702039, 15498874, 17974005, 15616553, 15489334, 12815463, 18669648, 19413330
Pfam: PF07690

2.A.1.49.3  Probable sphingosine-1-phosphate (or sphingolipid) transporter, spinster homologue 3 (by similarity).
Example: Spinster homologue 3 of Arabidopsis thaliana (F4IKF6) [Plants]
Substrates: sphingosine 1-phosphate
Protein: At2g22730 (F4IKF6) - Probable sphingolipid transporter spinster homolog 3 - Arabidopsis thaliana (Mouse-ear cress) - 13 TMS - Mitochondrion inner membrane / Multi-pass membrane protein
PMIDs: 10617197
Pfam: PF07690

2.A.1.49.4  Protein Spinster homologue 2 (Spns2 or protein two of hearts). Exports sphingosine-1-P (S1P) and the immunomodulating agent, FTY720 (Hisano et al. 2011; Nijnik et al. 2012). S1P is a secreted lipid mediator that functions in vascular development. In the yolk syncytial layer, Spns2 functions in S1P secretion, thereby regulating myocardial precursor migration (Kawahara et al. 2009).
Example: Spns2 of Danio rerio [Animals]
Substrates: fingolimod hydrochloride, sphinganine 1-phosphate, sphingosine 1-phosphate
Protein: spns2 (A2SWM2) - Sphingosine-1-phosphate transporter SPNS2 - Danio rerio (Zebrafish) (Brachydanio rerio) - 12 TMS - Membrane / Multi-pass membrane protein
PMIDs: 19062281, 19074308
Pfam: PF07690

2.A.1.49.5  Probable sphingosine-1-phosphate or sphingolipid transporter, Spinster homologue 1 (by similarity).
Example: At5g65687 of Arabidopsis thaliana [Plants]
Substrates: sphingosine 1-phosphate
Protein: At5g65687 (Q6NMN6) - Probable sphingolipid transporter spinster homolog 1 - Arabidopsis thaliana (Mouse-ear cress) - 11 TMS - Late endosome membrane / Multi-pass membrane protein
PMIDs: 9628582, 11130714, 17317660, 19245862
Pfam: PF07690

2.A.1.49.6  Sphingosine-1-phosphate/dehydrosphingosine-1-P transport protein, Spinster 2, SPNS2 of 549 aas and 12 TMSs. It is involved in immune development and lymphocyte trafficing (Nijnik et al. 2012; Fukuhara et al. 2012). The functions and the mechanisms of SPNS2 in the pathogenesis of cancer have been reviewed (Fang et al. 2020).
Example: SPNS2 of Homo sapiens [Animals]
Substrates: sphingosine 1-phosphate
Protein: SPNS2 (Q8IVW8) - Sphingosine-1-phosphate transporter SPNS2 - Homo sapiens (Human) - 12 TMS - Membrane / Multi-pass membrane protein
PMIDs: 15489334, 19074308
Pfam: PF07690

2.A.1.49.7  Bacterial Spinster homologue; possible sphingosine-1-phosphate transporter (by similarity only).
Example: Spinster homologue of Myxococcus xanthus [Proteobacteria]
Substrates: sphingosine 1-phosphate
Protein: MXAN_RS27920 (Q1D0C6) - Major facilitator family transporter - Myxococcus xanthus (strain DK 1622) - 12 TMS

2.A.1.49.8  Bacterial spinster homologue. Possible sphingosine-1-phosphate transporter (by similarity only).
Example: Spinster homologue of Terriglobus saanensis [Acidobacteria]
Substrates: sphingosine 1-phosphate
Protein: E8UWW5 - Major facilitator superfamily MFS_1 - Terriglobus saanensis (strain ATCC BAA-1853 / DSM 23119 / SP1PR4) - 12 TMS

2.A.1.49.9  The cis, cis muconate transporter of 508 aas.
Example: MucK of Bombyx mori (Silk moth) [Animals (Insects)]
Protein: G8GB89 - Cis, cis-muconate transporter protein - Bombyx mori (Silk moth) - 12 TMS

2.A.1.49.10  MFS multidrug exporter of 429 aas and 12 TMSs. Exports capreomycin and ethidium bromide, and deletion mutants grow faster than wild type cells (Zhang et al. 2015).
Example: MDR pump of Mycobacterium smegmatis [Actinobacteria]
Substrates: ethidium bromide, capreomycin
Protein: MSMEG_3705 (A0QYL8) - MFS-type efflux pump MSMEG_3705 - Mycolicibacterium smegmatis (strain ATCC 700084 / mc(2)155) (Mycobacterium smegmatis) - 12 TMS

2.A.1.49.11  Uncharacterized protein of 656 aas and 12 TMSs
Example: UP of Chlamydomonas reinhardtii (Chlamydomonas smithii)
Protein: A8IZN8 - Predicted protein - Chlamydomonas reinhardtii - 12 TMS

2.A.1.49.12  Spinster 3, SPNS3 (SLC63A3), of 512 aas and 12 TMSs. The evolutionary conservation, predicted structure and neuronal expression have been characterized (Perland et al. 2017). It probably exports sphigosine-1- phosphate.
Example: SPNS3 of Homo sapiens
Substrates: sphingosine 1-phosphate
Protein: SPNS3 (Q6ZMD2) - Protein spinster homolog 3 - Homo sapiens (Human) - 12 TMS - Membrane / Multi-pass membrane protein

2.A.1.49.13  MFS porter, MFR1, of 853 aas and 12 TMSs in an apparent 6 + 2 + 4 TMS arrangement.
Example: MFR1 of Plasmodium falciparum
Protein: MFR1 (C6KSY4) - Major facilitator superfamily-related transporter, putative - Plasmodium falciparum (isolate 3D7) - 12 TMS - Membrane / Multi-pass membrane protein

Subfamily 2.A.1.50: The Proton Coupled Folate Transporter/Heme Carrier Protein (PCFT/HCP) Family

2.A.1.50.1  The apical intestinal and choroid plexus proton-coupled, high affinity folate transporter, the hereditary folate malabsorption (HFM) protein, PCFT/HCP1 (Shin et al. 2010). Also reported to mediate heme-iron uptake from the gut lumen with duodenal epithelial cells (Shayeghi et al., 2005; Latunde-Dada et al., 2006; Subramanian et al., 2008, Shin et al., 2012b), but it shows a higher affinity for folate than heme) (Qiu et al., 2006). Responsible for folate uptake by choroid plexus epithelial cells (Wollack et al., 2007) and placenta (Yasuda et al., 2008). The rat orthologue (Q5EBA8) catalyzes H+-dependent folate uptake in the intestine (Inoue et al., 2008; Zhao and Goldman, 2007; Qiu et al., 2006; Shin et al., 2012). Evidence for a 12 TMS topology with a renetrant loop between TMSs 2 and 3 has been presented (Zhao et al., 2010; Qiu et al., 2006; Zhao et al., 2011; Wilson et al. 2014). Downregulated in Chronic Kidney Disease (CKD) in heart, liver, and brain, causing malabsorption (Bukhari et al., 2011). An IGXXG motif in TMS5 is important for folate binding and a GXXXG motif is involved in dimerization (Zhao et al., 2012). It is inhibited by bicarbonate, bisulfite, nitrite and other anions (Zhao et al. 2013). Its role in antifolate cancer chemotherapy has been reviewed (Matherly et al. 2014). TMSs 3 and 6 may provide critical interfaces for formation of hPCFT oligomers, facilitated by the GXXXG motifs in TMS2 and TMS4 (Wilson et al. 2015). The extracellular gate has been identified (Zhao et al. 2016), and mechanistic aspects have been considered (Date et al. 2016). Residues in the seventh and eighth TMSs play roles in the translocation pathway and folate binding (Aluri et al. 2017). The mutation, N411K-PCFT, is responsible for HFM (Aluri et al. 2018). PCFT is ubiquitously expressed in solid tumors to which it delivers antifolates, particularly pemetrexed, into cancer cells in a concentrative fashion (Zhao et al. 2018). Substitutions have been identified that lock and unlock PCFT into an inward-open conformation (Aluri et al. 2019). The nanodisc lipid composition influences the cell-free expression of PCFT (Do et al. 2021). Iron deficiency promotes hepatocellular carcinoma metastasis, and the loss of SLC46A1 expression leads to iron deficiency in liver tumor tissues (Wang et al. 2022). Cell-free expression of PCFT in the presence of nanodiscs has been reported (Do and Jansen 2022). Biological and therapeutic applications of the proton-coupled folate transporter have been reviewed (Matherly et al. 2022). FRα and multiple transporters such as PCFT, RFC, OAT4, and OATPs are likely involved in the uptake of methotraxate (MTX), whereas MDR1 and BCRP are implicated in the efflux of MTX from choriocarcinoma cells (Bai et al. 2024).
Example: SLC46A1 or PCFT of Homo sapiens [Animals]
Protein: SLC46A1 (Q96NT5) - Proton-coupled folate transporter - Homo sapiens (Human) - 12 TMS - Apical cell membrane / Multi-pass membrane protein
OMIM: 229050, 611672
PMIDs: 14702039, 15489334, 17974005, 16143108, 17129779, 17156779, 17446347, 17335806, 17475902, 19007248, 18691976, 18669648, 19159218, 18559978, 20686069, 20805364, 21333572
Pfam: PF07690

2.A.1.50.2  Thymic stromal cotransporter, TSCOT (Kim et al. 2000)
Example: SLC46A2 of Homo sapiens [Animals]
Substrates: cation
Protein: SLC46A2 (Q9BY10) - Solute carrier family 46 member 2 - Homo sapiens (Human) - 11 TMS - Cell membrane / Multi-pass membrane protein
OMIM: 608956
PMIDs: 10978518, 14702039, 15489334
Pfam: PF07690

2.A.1.50.3  solute carrier family 46, member 3
Example: SLC46A3 of Homo sapiens [Animals]
Protein: SLC46A3 (Q7Z3Q1) - Lysosomal proton-coupled steroid conjugate and bile acid symporter SLC46A3 - Homo sapiens (Human) - 11 TMS - Membrane / Multi-pass membrane protein
PMIDs: 14702039, 17974005, 15057823, 15489334
Pfam: PF07690

2.A.1.50.4  Multidrug efflux transporter, MET, of 507 aas and 12 TMSs (Chahine et al. 2012). Exposure to dietary methotrexate was associated with increased fluid secretion rate and increased flux of methotrexate, but not salicylate. Exposure to methotrexate in the diet resulted in increases in the expression of a multidrug efflux transporter gene (MET; CG30344) in the Malpighian tubules. There were also increases in expression of genes for either a Drosophila multidrug resistance-associated protein (dMRP; CG6214; TC# 3.A.1.208.39) or an organic anion transporting polypeptide (OATP; CG3380; TC# 2.A.60.1.27), depending on the concentration of methotrexate in the diet. MET probably does not export methotrexate (Chahine et al. 2012).
Example: MET of Drosophila melanogaster (Fruit fly)
Substrates: drug
Protein: CG30344 (Q961H2) - GH23453p - Drosophila melanogaster (Fruit fly) - 10 TMS

Subfamily 2.A.1.51: The Uncharacterized Major Facilitator-7 (UMF7) Family

2.A.1.51.1  Putative permease
Example: Putative transporter of Azoarcus sp. EbN1 (CAI06874) [Bacteria]
Protein: Q5P737 - Putative MFS permease - Azoarcus sp. (strain EbN1) - 12 TMS - Cell projection / Multi-pass membrane protein
PMIDs: 15551059
Pfam: PF07690

2.A.1.51.2  YjiJ MFS porter, a member of the DUF2118 family in Pfam.
Example: YjiJ of E. coli (D6IHN4) [Bacteria]
Protein: D6IHN4 - YjiJ protein - Escherichia coli B185 - 12 TMS
Pfam: PF06779

2.A.1.51.3  MFS permease
Example: MFS permease of Thermus thermophilus (F6DF77) [Bacteria]
Protein: F6DF77 - Major facilitator superfamily MFS_1 - Thermus thermophilus - 12 TMS
Pfam: PF06779, PF07690

2.A.1.51.4  Uncharacterized MFS permease
Example: UP of Pseudomonas aeruginosa [Proteobacteria]
Protein: PA1412 (Q9I3T2) - Uncharacterized protein - Pseudomonas aeruginosa (strain ATCC 15692 / PAO1 / 1C / PRS 101 / LMG 12228) - 12 TMS

Subfamily 2.A.1.52: The Glycerophosphodiester Uptake (GlpU) Family

2.A.1.52.1  MFS permease, YihN, of 423 aas and 11 TMSs. It may transport aromatic fluorophores (fluorescent dyes) (Salcedo-Sora et al. 2021).
Example: YihN of E. coli (P32135) [Bacteria]
Protein: yihN (P32135) - Inner membrane protein YihN - Escherichia coli (strain K12) - 12 TMS - Cell inner membrane / Multi-pass membrane protein
PMIDs: 8346018, 9278503, 16738553, 15919996
Pfam: PF07690

2.A.1.52.2  YqcE putative transporter
Example: YqcE pf E. coli (F4TJX1) [Bacteria]
Protein: F4TJX1 - Inner membrane protein YqcE - Escherichia coli M718 - 12 TMS
Pfam: PF07690

2.A.1.52.3  MFS permease
Example: MFS permease of Propionibacterium acnes [Bacteria]
Protein: F3CT19 - Transporter, major facilitator family protein - Propionibacterium acnes HL087PA1 - 12 TMS

2.A.1.52.4  The glycerophosphodiester, glycerophosphocholine uptake porter, GlpU. The cytoplasmic compound is hydrolyzed to α-glycerolphosphate and choline (Großhennig et al. 2013).
Example: GlpU of Mycoplasma pneumoniae [Tenericutes]
Substrates: choline alfoscerate
Protein: MPN_421 (P75366) - Uncharacterized protein MG294 homolog - Mycoplasmoides pneumoniae (strain ATCC 29342 / M129 / Subtype 1) (Mycoplasma pneumoniae) - 12 TMS

Subfamily 2.A.1.53: The Proteobacterial Intraphagosomal Amino Acid Transporter (Pht) Family

2.A.1.53.1  The threonine uptake permease, PhtA (Sauer et al., 2005) (required for maximal growth in macrophages and Acanthamoeba castellanii)
Example: PhtA of Legionella pneumophila (YP_094583) [Gamma proteobacteria]
Substrates: L-threonine
Protein: Q5ZY33 - PhtA - Legionella pneumophila subsp. pneumophila (strain Philadelphia 1 / ATCC 33152) - 12 TMS - Cell membrane / Multi-pass membrane protein
PMIDs: 15448271
Pfam: PF07690

2.A.1.53.2  The valine uptake permease, PhtJ (required for maximal growth in macrophages and Acanthamoeba castellanii) (Chen et al., 2008)
Example: PhtJ of Legionella pneumophila (YP_095910) [Gamma proteobacteria]
Substrates: valine
Protein: Q5ZUB4 - lpg1893 - Legionella pneumophila subsp. pneumophila (strain Philadelphia 1 / ATCC 33152) - 12 TMS - Membrane / Multi-pass membrane protein
PMIDs: 15448271
Pfam: PF07690

2.A.1.53.3  The MFSD1 (SMAP4) transporter (465 aas; 12 TMSs). Expression is increased in mice by amino acid starvation and decreased by a high fat diet (Perland et al. 2016). This lysosomal transporter is essential for liver homeostasis and critically depends on its accessory subunit GLMP (Massa López et al. 2019). MFSD1 is not N-glycosylated but contains a dileucine-based sorting motif needed for its transport to lysosomes. Mfsd1 knockout mice develop splenomegaly and severe liver disease. GLMP (406 aas and at least 2 TMSs, N- and C-terminal) physically interacts with MFSD1 and is a critical accessory subunit. GLMP is essential for the maintenance of normal levels of MFSD1 in lysosomes and vice versa. Glmp knockout mice mimic the phenotype of Mfsd1 knockout mice (Massa López et al. 2019). The two lysosomal integral membrane proteins MFSD1 and GLMP form a tight complex that confers protection of both interaction partners against lysosomal proteolysis. López et al. 2020 refined the molecular interaction of the two proteins and found that the luminal domain of GLMP alone, but not its transmembrane domain or its short cytosolic tail, conveys protection and mediates the interaction with MFSD1. The interaction is essential for the stabilization of the complex. N-glycosylation of GLMP is essential for protection. The interaction of both proteins starts in the endoplasmic reticulum, and quantitatively depends on each other. Both proteins can affect their intracellular trafficking to lysosomes. MFSD1 can form homodimers both in vitro and in vivo (López et al. 2020). MFSD1 facilitates highly selective dipeptide transport in lysosomes (Boytsov et al. 2024).
Example: MFSDI/GLMP of Homo sapiens (A6NID9) [Animals]
Substrates: dipeptide
Proteins: A6NID9 - Putative uncharacterized protein MFSD1 - Homo sapiens (Human) - 12 TMS; GLMP (Q8WWB7) - Glycosylated lysosomal membrane protein - Homo sapiens (Human) - 3 TMS
PMIDs: 16641997
Pfam: PF07690

2.A.1.53.4  Uncharacterized protein of 575 aas and 14 TMSs.
Example: UP of Cyanidioschyzon merolae [Rhodophyta]
Protein: CYME_CMK236C (M1V8F4) - Uncharacterized protein - Cyanidioschyzon merolae strain 10D - 14 TMS

2.A.1.53.5  Putative amino acid transporter of 478 aas and 12 TMSs, CG8602, isoform A. May play a role in macrophage migration in the Drosophila embryo (Dr. Daria Siekhaus, personal communication).
Example: SG8602A of Drosophila melanogaster (Fruit fly)
Substrates: alpha-amino acid
Protein: mrva (Q9VS47) - CG8602, isoform B - Drosophila melanogaster (Fruit fly) - 12 TMS

2.A.1.53.6  MFS uptake permease specific for pyrimidines, PhtC of 422 aas and 12 TMSs. Together with PhtD (TC# 2.A.1.53.6), it contributes to protection of L. pneumophila from dTMP starvation, protects the cell from 5-fluorodeoxyuridine (FUdR) toxicity and is required for growth of L. pneumophila in macrophage (Fonseca et al. 2014).
Example: PhtC of Legionella pneumophila
Substrates: pyrimidine
Protein: I7I0I1 - Major facilitator family transporter - Legionella pneumophila subsp. pneumophila - 12 TMS

2.A.1.53.7  MFS uptake permease, probably specific for pyrimidines, PhtD of 427 aas and 12 TMSs. Together with PhtC (TC# 2.A.1.53.6), it contributes to protection of L. pneumophila from dTMP starvatioin, protects the cell from 5-fluorodeoxyuridine (FUdR) toxicity and is required for growth of L. pneumophila in macrophage (Fonseca et al. 2014).
Example: PhtD of Legionella pneumophila
Substrates: pyrimidine, floxuridine
Protein: I7HKH2 - Major facilitator family transporter - Legionella pneumophila subsp. pneumophila - 12 TMS

2.A.1.53.8  PhtB of 431 aas
Example: PhtB of Legionella pneumophila
Substrates: alpha-amino acid
Protein: I7I0H5 - Putative to nasA protein - Legionella pneumophila subsp. pneumophila - 12 TMS

2.A.1.53.9  PhtE of 430 aas
Example: PhtE of Legionella pneumophila
Substrates: alpha-amino acid
Protein: I7HQW2 - Putative Major facilitator family transporter - Legionella pneumophila subsp. pneumophila - 12 TMS

2.A.1.53.10  PhtF of 425 aas
Example: PhtF of Legionella pneumophila
Substrates: alpha-amino acid
Protein: I7I0I4 - Putative Major facilitator family transporter - Legionella pneumophila subsp. pneumophila - 12 TMS

2.A.1.53.11  PhtG of 432 aas
Example: PhtG of Legionella pneumophila
Substrates: alpha-amino acid
Protein: I7HKT5 - Major facilitator family transporter (Permease) - Legionella pneumophila subsp. pneumophila - 12 TMS

2.A.1.53.12  PhtH of 430 aas
Example: PhtH of Legionella pneumophila
Substrates: alpha-amino acid
Protein: I7I571 - Putative Major facilitator family transporter - Legionella pneumophila subsp. pneumophila - 12 TMS

2.A.1.53.13  PhtI of 390 aas
Example: PhtI of Legionella pneumophila
Substrates: alpha-amino acid
Protein: I7I5G1 - Putative Major facilitator family transporter - Legionella pneumophila subsp. pneumophila - 12 TMS

2.A.1.53.14  PhtK of 410 aas
Example: PhtK of Legionella pneumophila
Substrates: alpha-amino acid
Protein: I7I1R6 - Putative to nasA protein - Legionella pneumophila subsp. pneumophila - 12 TMS

Subfamily 2.A.1.54: The Uncharacterized Major Facilitator-9 (UMF9) Family

2.A.1.54.1  The archaeal uptake permease, MMP0835 (function unknown) (31% I, 49% S with PhtA)
Example: MMP0835 of Methanococcus maripaludis (CAF30391) [Archaea]
Protein: Q6LYZ4 - MMP0835 - Methanococcus maripaludis - 12 TMS - Cell membrane / Multi-pass membrane protein
PMIDs: 15466049
Pfam: PF07690

2.A.1.54.2  UMF-9 homologue of 414 aa
Example: UMF9 homologue of Geobacter sulfurreducens (Q747F2) [Bacteria]
Protein: Q747F2 - Major facilitator family transporter - Geobacter sulfurreducens - 12 TMS
PMIDs: 14671304
Pfam: PF07690

2.A.1.54.3  Functionally uncharacterized MFS porter of 414 aas
Example: UP of Syntrophothermus lipocalidus
Protein: D7CMN2 - Major facilitator superfamily MFS_1 - Syntrophothermus lipocalidus (strain DSM 12680 / TGB-C1) - 12 TMS

2.A.1.54.4  
Protein: WP_081227634.1

Subfamily 2.A.1.55: The Uncharacterized Major Facilitator-8 (UMF8) Family

2.A.1.55.1  Uncharacterized MFS porter of 397 aas and 12 TMSs
Example: UP of Halorubrum distributum
Protein: M0EYX8 - Major facilitator superfamily MFS_1 - Halorubrum distributum JCM 9100 - 12 TMS

2.A.1.55.2  Uncharacterized protein of 390 aas
Example: UP of Natrinema versiforme
Protein: L9XUP5 - Major facilitator superfamily protein - Natrinema versiforme JCM 10478 - 12 TMS

2.A.1.55.3  Uncharacterized protein of 406 aas
Example: UP of Haloterrigena salina
Protein: M0BSL0 - Major facilitator superfamily protein - Haloterrigena salina JCM 13891 - 12 TMS

2.A.1.55.4  Putative phthalate porter of 377 aas
Example: UP of Haloferax gibbonsii
Substrates: phthalate(2-)
Protein: M0GUH3 - MFS transporter, phthalate permease - Haloferax gibbonsii ATCC 33959 - 12 TMS

2.A.1.55.5  MFS protein of 373 aas and 11 TMSs. The protein is probably N-terminally truncated due to an error, and probably has 12 TMSs in a 6 + 6 TMS arrangement.
Example: MFS porter of Labrenzia sp. THAF82
Protein: QFT34603.1 - Major Facilitator Superfamily protein - Labrenzia sp. THAF82 - 11 TMS

Subfamily 2.A.1.56: The 1,3-Dihydroxybenzene/Drug Transporter (DHB-T) Family

2.A.1.56.1  The 1,3-dihydroxybenzene (resorcinol) uptake permease, MFS_1 (Darley et al., 2007) of 402 aas and 12 TMSs.
Example: MFS_1 of Azoarcus anaerobius (YP_285101) [Bacteria]
Substrates: resorcinol
Protein: Q47EV0 - Major facilitator superfamily MFS_1 - Dechloromonas aromatica (strain RCB) - 12 TMS - Membrane / Multi-pass membrane protein
Pfam: PF07690

2.A.1.56.2  Uncharacterized protein of 405 aas and 12 TMSs.
Example: UP of Bradyrhizobium japonicum [Proteobacteria]
Protein: G7DMK5 - Uncharacterized protein - Bradyrhizobium japonicum USDA 6 - 12 TMS

Subfamily 2.A.1.57: The Ferripyochelin Transporter (FptX) Family

2.A.1.57.1  The Ferripyochelin uptake permease, FptX (Michel et al., 2007). Also transports N-acetylglucosamine anhydrous N-acetylmuramyl peptides and is called AmpP or AmpGh1 (Kong et al. 2010). However, it does not play a role in the induction of β-lactam resistance (Zhang et al. 2010).
Example: FptX or AmpP of Pseudomonas aeruginosa (Q9HWG8) [Bacteria]
Protein: PA4218 (Q9HWG8) - FptX - Pseudomonas aeruginosa - 12 TMS - Membrane / Multi-pass membrane protein
PMIDs: 10984043
Pfam: PF07690

2.A.1.57.2  The ferric rhizbactin 1021 uptake porter, RhtX (Cuív et al. 2004).
Example: RhtX of Sinorhizobium meliloti [Proteobacteria]
Protein: Q92XI7 - RhtX rhizobactin transporter - Rhizobium meliloti (strain 1021) (Ensifer meliloti) - 12 TMS

2.A.1.57.3  Iron-yersiniabactin (Ybt) transporter of 467 aas and 12 TMSs, YbtX (Bobrov et al. 2014). Yersiniabactin can also bind zinc ions with high affinity and feed the Zn2+ into this MFS transporter, YbtX (Bobrov et al. 2014). In fact, the siderophore, Ybt, is required for growth under Zn2+-deficient conditions in a strain lacking ZnuABC (see 3.A.1.15.5 for the E. coli ortholog). This MFS porter is similar to the Irp8 piscibactin secretion porter of Vibrio anguillarum (Lages et al. 2022).
Example: YbtX of Yersinia pestis [Proteobacteria]
Substrates: zinc(2+), iron atom
Protein: B7L8Z4 - Putative permease of yersiniabactin-iron transporter YbtX - Escherichia coli (strain 55989 / EAEC) - 12 TMS

2.A.1.57.4  Siderophore transporter, RhtX/FptX family
Example: Siderophore transporter of Myxococcus xanthus [Proteobacteria]
Substrates: siderophore
Protein: MXAN_RS25995 (Q1D1G6) - Siderophore transporter, RhtX/FptX family - Myxococcus xanthus (strain DK 1622) - 12 TMS

2.A.1.57.5  The iron (Fe3+)·pyridine-2,6-bis(thiocarboxylic acid (PDTC)) uptake transporter, PdtE. Functions with the OMR, PdtK, 1.B.14.8.2 (most similar to 2.A.1.57.4) (Leach and Lewis 2006).
Example: PdtE of Pseudomonas putida (ABC8353) [Bacteria]
Protein: Q2M5P1 - PdtE - Pseudomonas putida - 12 TMS - Membrane / Multi-pass membrane protein
PMIDs: 14756880
Pfam: PF07690

2.A.1.57.6  Major facilitator superfamily domain-containing protein 3, MFSD3. Function unknown. The human ortholog has Uniprotein acc # of Q96ES6 with 412 aas and 12 TMSs.
Example: Mfsd3 of Rattus norvegicus [Animals]
Protein: Slc33a2 (Q4V8E5) - Solute carrier family 33 member 2 - Rattus norvegicus (Rat) - 10 TMS - Membrane / Multi-pass membrane protein
PMIDs: 15489334
Pfam: PF07690

Subfamily 2.A.1.58: The N-Acetylglucosamine Transporter (NAG-T) Family

2.A.1.58.1  The N-acetylglucosamine:H+ symporter, Ngt1 (Alvarez and Konopka, 2007)
Example: Ngt1 of Candida albicans (Q5A7S4) [Yeast]
Substrates: proton, N-acetyl-beta-D-glucosamine
Protein: NGT1 (Q5A7S4) - Putative uncharacterized protein aka Ngt1 - Candida albicans (Yeast) - 10 TMS - Membrane / Multi-pass membrane protein
PMIDs: 15123810, 19465905
Pfam: PF07690

2.A.1.58.2  May contribute to coordination of muscle contraction as regulatory subunit of a nonessential potassium channel complex. Subunit structure: May form a complex with sup-9 and sup-10 where unc-93 and sup-10 act as regulatory subunits of the two pore potassium channel sup-9.
Example: Unc-93 of Caenorhabditis elegans (Q93380) [Animals]
Substrates: potassium(1+)
Protein: unc-93 (Q93380) - Putative potassium channel regulatory protein unc-93 - Caenorhabditis elegans - 11 TMS - Cell membrane / Multi-pass membrane protein

2.A.1.58.3  UNC93-like protein MFSD11 (Major facilitator superfamily domain-containing protein 11; Protein ET) of 449 aas and 12 TMSs It seems to be involved in intracellular transport in mammals and has been suggested to be a sugar:H+ symporter (Zhang et al. 2018). It is expressed in testis, small intestine, spleen, prostate, and ovary, and mutations can give rise to ovarian cancer (Liu et al. 2002). Mfsd11 is abundantly expressed in the mouse brain and plays a potential role in energy homeostasis (Perland et al. 2016). Its transcript is highly enriched in Aedes aegypti during arbovirus infection (Campbell et al. 2011). UNC93A and SV2 (TC# 2.A.1.22.1) may play a role in virus assembly or budding (Campbell et al. 2011). TMEM132C, UNC93A and TTLL2 (the latter two genes being adjacent) are associated with pulmonary function (Son et al. 2015). It may be involved in psoriasis, a common chronic autoimmune inflammatory skin disease (Li et al. 2020).
Example: MFSD11 of Mus musculus [Animals]
Protein: Mfsd11 (Q8BJ51) - UNC93-like protein MFSD11 - Mus musculus (Mouse) - 12 TMS - Membrane / Multi-pass membrane protein
PMIDs: 16141072, 19468303, 15489334, 9358160, 19144319
Pfam: PF05978

2.A.1.58.4  MFS permease of 467 aas
Example: MFS permease of Oryza sativa [Plants]
Protein: Q01HW9 - B0616E02-H0507E05.3 protein - Oryza sativa (Rice) - 11 TMS

2.A.1.58.5  Duf895 protein of 450 aas
Example: Duf895 protein of Verticillium albo-atrum [Fungi]
Protein: C9S7Y7 - DUF895 domain membrane protein - Verticillium albo-atrum (strain VaMs.102 / ATCC MYA-4576 / FGSC 10136) (Verticillium wilt) - 10 TMS

2.A.1.58.6  MFS permease of 425 aas
Example: MFS permease of Dictyostellium discoideum [Slime molds]
Protein: DDB_G0291720 (Q54E67) - Putative uncharacterized protein - Dictyostelium discoideum (Slime mold) - 12 TMS

2.A.1.58.7  Unc-93 family homologue B1, Unc-93b1 or Unc93b1, of 597 aas and 12 TMSs, plays a role in innate and adaptive immunity by regulating nucleotide-sensing Toll-like receptor (TLR) signaling (Pelka et al. 2014). It is required for the transport of a subset of TLRs (including TLR3, TLR7 and TLR9) from the endoplasmic reticulum to endolysosomes where they can engage pathogen nucleotides (e.g., of viral nucleic acids) and activate signaling cascades. Unc93B1 may play a role in autoreactive B-cells removal (Isnardi et al. 2008). It induces apoptotic cell death and is cleaved by host and viral proteases (Harris and Coyne 2015). UNC93B1 may play a role in human oral squamous cell carcinomas growth by controlling the secretion of granulocyte macrophage colony-stimulating factor (GM-CSF) (Wagai et al. 2019). UNC93B1 regulates Toll-like receptor stability independently of endosomal TLR transport (Pelka et al. 2018). A missense variant affecting the C-terminal tail of UNC93B1 in dogs is responsible for a Exfoliative Cutaneous Lupus Erythematosus (ECLE) condition (Leeb et al. 2020). Compartmentalization of TLRs in the endosome limits their activation by self-derived nucleic acids and reduces the possibility of autoimmune reactions. UNC93B1 is indispensable for the trafficking of TLRs from the endoplasmic reticulum to the endosome. Ishida et al. 2021 reported two cryo-EM structures of human and mouse TLR3-UNC93B1 complexes and a human TLR7-UNC93B1 complex. UNC93B1 exhibits structural similarity to other MFS porters. Both TLRs interact with the UNC93B1 amino-terminal six-helix bundle through their transmembrane and luminal juxtamembrane regions, but the complexes of TLR3 and TLR7 with UNC93B1 differ in their oligomerization state (Ishida et al. 2021). The mammalian trafficking chaperone protein UNC93B1 maintains the ER calcium sensor STIM1 in a dimeric state primed for translocation to the ER cortex (Wang and Demaurex 2022). Gain-of-function human UNC93B1 variants cause systemic lupus erythematosus and chilblain lupus (David et al. 2024; Al-Azab et al. 2024).
Example: Unc93b1 of Homo sapiens
Protein: UNC93B1 (Q9H1C4) - Protein unc-93 homolog B1 - Homo sapiens (Human) - 12 TMS - Endoplasmic reticulum membrane / Multi-pass membrane protein

2.A.1.58.8  MFS permease of 418 aas and 12 TMSs.
Example: MFS permease of Entamoeba histolytica
Protein: C4LXM1 - Uncharacterized protein - Entamoeba histolytica - 12 TMS

2.A.1.58.9  Unc93A of 457 aas and 12 TMSs.
Example: Unc93A of Homo sapiens
Protein: UNC93A (Q86WB7) - N-acetylglucosamine transporter UNC93A - Homo sapiens (Human) - 11 TMS - Cell membrane / Multi-pass membrane protein

Subfamily 2.A.1.59: The Uncharacterized Major Facilitator-10 (UMF10) Family

2.A.1.59.1  UMF10a of unknown function, (COG2270).
Example: UMF10a of Methanococcus aeolicus (A6UVW2) [Archaea]
Protein: A6UVW2 - Major facilitator superfamily MFS_1 - Methanococcus aeolicus (strain Nankai-3 / ATCC BAA-1280) - 12 TMS - Membrane / Multi-pass membrane protein
Pfam: PF07690

2.A.1.59.2  UMF10b (in an operon with a sensor kinase/response regulator pair and an 8 TMS rhomboid protease)
Example: UMF10b of Nostoc punctiforme (B2JBG5) [Bacteria]
Protein: B2JBG5 - Major facilitator superfamily MFS_1 - Nostoc punctiforme (strain ATCC 29133 / PCC 73102) - 12 TMS
Pfam: PF07690

2.A.1.59.3  MFS permease, AF1541
Example: AF1541 of Archaeoglobus fulgidus (O28731) [Archaea]
Protein: O28731 - Putative uncharacterized protein - Archaeoglobus fulgidus (strain ATCC 49558 / VC-16 / DSM 4304 / JCM 9628 / NBRC 100126) - 11 TMS
PMIDs: 9389475
Pfam: PF07690

2.A.1.59.4  MFS permease, LepA
Example: LepA of Hydrogenivirga sp.128-5-R1-1 (A8UT57) [Bacteria]
Protein: A8UT57 - GTP-binding protein LepA - Hydrogenivirga sp. 128-5-R1-1 - 12 TMS
Pfam: PF07690

2.A.1.59.5  Putative pantothenate:H+ importer of 417 aas and 12 TMSs (Wunderlich 2022).
Example: Putative pantothenate uptake porter of Plasmodium falciparum
Substrates: pantothenate
Protein: PF3D7_1104800 (Q8IIV4) - Metabolite/drug transporter, putative - Plasmodium falciparum (isolate 3D7) - 11 TMS - Membrane / Multi-pass membrane protein

Subfamily 2.A.1.60: The Rhizopine-related MocC (MocC) Family

2.A.1.60.1  The rhizopine related transporter, MocC (could either transport a precursor for rhizopine biosynthesis into bacteroids or the finished product from the bacteroids) (Murphy et al., 1993)
Example: MocC of Sinorhizobium meliloti (Q07609) [Bacteria]
Protein: mosC (Q07609) - Membrane protein MosC - Rhizobium meliloti (Ensifer meliloti) (Sinorhizobium meliloti) - 12 TMS - Cell membrane / Multi-pass membrane protein
PMIDs: 8349559, 7551036
Pfam: PF07690

2.A.1.60.2  Inner membrane protein YbjJ
Example: YbjJ of Escherichia coli [Bacteria]
Protein: ybjJ (P75810) - Inner membrane protein YbjJ - Escherichia coli (strain K12) - 12 TMS - Cell inner membrane / Multi-pass membrane protein
PMIDs: 8905232, 9278503, 16738553, 15919996
Pfam: PF07690

2.A.1.60.3  The multidrug (quinolone; tetarcycline) resistance pump, TcrA (Chang et al. 2011).
Example: TcrA of Stenotrophomonas maltophilia (F2WVP9) [Bacteria]
Substrates: tetracycline, quinolone
Protein: F2WVP9 - TcrA - Stenotrophomonas maltophilia (Pseudomonas maltophilia) - 13 TMS

Subfamily 2.A.1.61: The Microcin C51 Immunity Protein (MccC) Family

2.A.1.61.1  The MccC microcin C51 immunity protein (exports the peptide-nucleotide 'Trojan horse' antibiotic) (Fomenko et al., 2003; Kazakov et al., 2007)
Example: MccC of E. coli (Q83Y57) [Bacteria]
Protein: Q83Y57 - MccC - Escherichia coli - 12 TMS - Membrane / Multi-pass membrane protein
PMIDs: 12936987
Pfam: PF07690

2.A.1.61.2  MFS porter of 411 aas and 12 TMSs.
Example: Porter of Bartonella washoensis
Protein: J1JAM9 - Uncharacterized protein - Bartonella washoensis Sb944nv - 12 TMS

2.A.1.61.3  MFS porter of 413 aas and 12 TMSs.
Example: Porter of Parachlamydia acanthamoebae
Protein: F8L2P2 - Uncharacterized protein - Parachlamydia acanthamoebae (strain UV7) - 13 TMS

Subfamily 2.A.1.62: The Uncharacterized Major Facilitator-11 (UMF11) Family

2.A.1.62.1  The UMF11 homologue
Example: UMF11 of Staphylococcus aureus (A8YZ14) [Bacteria]
Protein: A8YZ14 - Possible MFS family major facilitator transporter - Staphylococcus aureus (strain USA300 / TCH1516) - 12 TMS - Cell inner membrane / Multi-pass membrane protein
PMIDs: 17986343
Pfam: PF07690

2.A.1.62.2  Putative Macrolide efflux pump (P-MEP), possibly involved in transport of amino acids and their derivatives.
Example: P-MEP of Fusobacterium sp. 7_1 (C3WVU9) [Bacteria]
Substrates: alpha-amino acid, macrolide
Protein: C3WVU9 - Macrolide-efflux protein - Fusobacterium sp. 7_1 - 12 TMS
Pfam: PF07690

2.A.1.62.3  UMF11 (links UMF11 with UMF13)
Example: UMF11 of Bacillus clausii (Q5WGH2) [Bacteria]
Protein: Q5WGH2 - Putative uncharacterized protein - Bacillus clausii (strain KSM-K16) - 12 TMS
Pfam: PF07690

2.A.1.62.4  Uncharacterized protein of 406 aas and 12 TMSs. Gives an alignment with a ferroportin homolog, 2.A.100.2.1 including almost all of both proteins with a TC BLAST score of e-12.
Example: UP of Clostridium diolis
Protein: WP_087702834.1 - MFS transporter - Clostridium diolis - 12 TMS

2.A.1.62.5  Putative MFS efflux pump of 389 aas and 12 TMSs. Expression of the gene encoding this transporter is governed by a quorum sensing (QS) system, and it impacts the expression of multiple virulence factors, accounting for QS-dependent antibiotic susceptibility (Chang et al. 2022).
Example: MFS porter of Streptococcus pyogenes
Protein: ACI60791.1 - Putative efflux protein - Streptococcus pyogenes NZ131 - 12 TMS

Subfamily 2.A.1.63: The Uncharacterized Major Facilitator-12 (UMF12) Family

2.A.1.63.1  The UMF12 protein
Example: UMF12 of Methanosarcina barkeri (Q467Y6) [Archaea]
Protein: Q467Y6 - UMF12 - Methanosarcina barkeri (strain Fusaro / DSM 804) - 13 TMS - Cell membrane / Multi-pass membrane protein
PMIDs: 16980466
Pfam: PF07690

2.A.1.63.2  UMF12 Possible amino acid exporter
Example: UMF12 of Methanosarcina mazei (Q8PRW9) [Archaea]
Protein: Q8PRW9 - Transport protein - Methanosarcina mazei (strain ATCC BAA-159 / DSM 3647 / Goe1 / Go1 / JCM 11833 / OCM 88) - 12 TMS
PMIDs: 12125824
Pfam: PF07690

2.A.1.63.3  Possible nucleotide or oligonucleotide uptake porter, UMF12
Example: UMF12 of Deinococcus radiodurans (Q9RXM0) [Bacteria]
Protein: Q9RXM0 - Putative uncharacterized protein - Deinococcus radiodurans - 12 TMS
PMIDs: 10567266
Pfam: PF07690

2.A.1.63.4  MFS carrier
Example: MFS carrier of Saccharomyces cerevisiae K7 (P47159) [Eukaryotes]
Protein: YJR124C (P47159) - Uncharacterized membrane protein YJR124C - Saccharomyces cerevisiae (strain ATCC 204508 / S288c) (Baker's yeast) - 10 TMS - Membrane / Multi-pass membrane protein
PMIDs: 8641269, 17322287, 16847258, 17563356
Pfam: PF07690

Subfamily 2.A.1.64: The Unidentified Major Facilitator-13 (UMF13) Family

2.A.1.64.1  The UMF13 protein
Example: UMF13 of Streptococcus thermophilus (Q5M4L1) [Firmicutes]
Protein: Q5M4L1 - Stu0922 - Streptococcus thermophilus (strain ATCC BAA-250 / LMG 18311) GN=stu0922 PE=4 SV=1 - 11 TMS - Virion membrane / Single-pass type I membrane protein
PMIDs: 15543133
Pfam: PF07690